Pathway: methylglyoxal degradation
Organism: Homo sapiens (Human)

Class: Secondary metabolite metabolism

Sub-pathway: (R)-lactate from methylglyoxal
Step 1 of 2: Lactoylglutathione lyase, gene GLO1, UniProt Q04760, EC 4.4.1.5
  methylglyoxal + glutathione => (R)-S-lactoylglutathione [RHEA:19069] PMID:20454679, PMID:23122816, PMID:9705294
  Cofactors: Zn(2+)
  Regulation: Regulated by oxidation of Cys-139 in response to the redox state of the cell. Results in the alternative formation of cystine or glutathione-bound cysteine, the latter modification leading to reduced enzyme activity.
  Function: Catalyzes the conversion of hemimercaptal, formed from methylglyoxal and glutathione, to S-lactoylglutathione (PubMed:20454679, PubMed:23122816, PubMed:9705294). Involved in the regulation of TNF-induced transcriptional activity of NF-kappa-B (PubMed:19199007). Required for normal osteoclastogenesis (By similarity).
Step 2 of 2: Hydroxyacylglutathione hydrolase, mitochondrial, gene HAGH, UniProt Q16775, EC 3.1.2.6
  an S-(2-hydroxyacyl)glutathione + H2O => a 2-hydroxy carboxylate + glutathione + H(+) [RHEA:21864] PMID:8550579
  (R)-S-lactoylglutathione + H2O => (R)-lactate + glutathione + H(+) [RHEA:25245] PMID:8550579
  Cofactors: Zn(2+)
  Location: [Isoform 1]: Mitochondrion matrix. [Isoform 2]: Cytoplasm
